Reaction: Threonyl-Histidinyl-Histidine [side 1] = Threonyl-Histidinyl-Histidine [side 2]
Mass and charge balanced. Transport between compartments.
Compounds:
- Threonyl-Histidinyl-Histidine (MNXM744911; biggM:thrhishis), C16H23N7O5, charge 0, SMILES C[C@@H](O)[C@@H](N)C(=O)N[C@@H](CC1=CNC=N1)C(=O)N[C@H](CC1=CNC=N1)C(=O)O

The same reaction in each source database:
- BiGG: Threonyl-Histidinyl-Histidine [model boundary] = Threonyl-Histidinyl-Histidine [extracellular]

Names: Exchange of ThrHisHis

Source identifiers: BiGG EX_thrhishis_e
MetaNetX MNXR157145
